Reaction: H2O + 1,4-beta-D-Mannan <-> hydrolyzed 1,4-beta-D-Mannan (SABIO-RK)
MetaNetX Reaction: MNXR132063

Bacillus subtilis: mannan endo-1,4-beta-mannosidase (EC 3.2.1.78), Q5PSP8. Source: From structure to function: insights into the catalytic substrate specificity and thermostability displayed by Bacillus subtilis mannanase BCman (PMID 18455734).
  1,4-beta-D-Mannan + H2O => hydrolyzed 1,4-beta-D-Mannan; recombinant; pH 7, 37 °C; kcat/Km(1,4-beta-D-Mannan) 0.7 g/(l s, Km(1,4-beta-D-Mannan) 15.9 mg/ml, kcat 11.13 s^-1